Tryptase
Organism: Homo sapiens
Source: UniProt family, subfamily

Members (5):
- PRSS3P2, TPSAB1, TPSB2, TPSD1, TPSG1